MPM1 (SGD:S000003602)
GO-CAM causal activity model. Organism: Saccharomyces cerevisiae S288C.

Annotated activities:
- MPM1 has no recorded biological process [no data found: GO_REF:0000015]
- MPM1 has no recorded molecular function [no data found: GO_REF:0000015]
Other statements:
- MPM1 (located in mitochondrial intermembrane space) [direct assay: PMID 22993211]
- MPM1 (located in mitochondrion) [high throughput direct assay: PMID 16823961]